Pathway figure: Statin as a therapeutic agent in gastroenterological cancer
Paper: Statin as a therapeutic agent in gastroenterological cancer. Norio Uemura, et al. World J Gastrointest Oncol. 2022 Jan 15;14(1):110-123. PMC8790423, F2
Candidate Homo sapiens genes, from OCR of the figure and alias matching: RHOA, ERG, AR
Candidate Mus musculus genes, from OCR of the figure and alias matching: Rhoa, Erg, Ar

Caption: Activation of the mevalonate pathway drives oncogenic signaling pathways. MVA: Mevalonate; HH: Hedgehog; YAP: Yes-associated protein; TAZ: Transcriptional co-activator with PDZ-binding motif.
